L-proline biosynthesis in Tolumonas auensis (strain DSM 9187 / NBRC 110442 / TA 4)

Class: Amino-acid biosynthesis

Sub-pathway: L-glutamate 5-semialdehyde from L-glutamate
Step 2 of 2: Gamma-glutamyl phosphate reductase, gene proA (Tola_0811), UniProt C4LBK4, EC 1.2.1.41
  L-glutamate 5-semialdehyde + phosphate + NADP(+) = L-glutamyl 5-phosphate + NADPH + H(+) [RHEA:19541]
  Location: Cytoplasm
  Evidence for the pathway: by sequence model
